A biochemical reaction

## Equation
(2R,4S)-2,4-Diaminopentanoate + NADP+ + H2O <=> 2-Amino-4-oxopentanoic acid + NADPH + Ammonia + H+

## Compounds
H2O (C00001, H2O)
NADPH (C00005, C21H30N7O17P3)
NADP+ (C00006, C21H29N7O17P3)
Ammonia (C00014, NH3)
H+ (C00080, H)
2-Amino-4-oxopentanoic acid (C03341, C5H9NO3)
(2R,4S)-2,4-Diaminopentanoate (C03943, C5H12N2O2)

## Substrate-product pairs
NADPH / NADP+ (RC00001)
2-Amino-4-oxopentanoic acid / (2R,4S)-2,4-Diaminopentanoate (RC00249)

## Pathways
D-Amino acid metabolism (map00470)
Metabolic pathways (map01100)

The reaction described above: D-threo-2,4-diaminopentanoate:NADP+ oxidoreductase(deaminating)
KEGG reaction R04201

## Enzymes
2,4-diaminopentanoate dehydrogenase (EC 1.4.1.12)

## Orthologs
2,4-diaminopentanoate dehydrogenase (ord, K21672)

## Comment
R04200 (NAD)

## Cross-references
RHEA: 24195
